Kdelr2 (MGI:MGI:1914163)
Organism: Mus musculus
Type: Gene Ontology causal activity model

Other statements:
- Kdelr2 (located in cis-Golgi network) [sequence orthology: PMID 19474315]
- Kdelr2 (located in endoplasmic reticulum) [sequence orthology: PMID 19474315]